Reaction catalysed:
- 5,10-methylenetetrahydromethanopterin + oxidized coenzyme F420-(gamma-L-Glu)(n) + 2 H(+) = 5,10-methenyl-5,6,7,8-tetrahydromethanopterin + reduced coenzyme F420-(gamma-L-Glu)(n)
Rhea reactions: 5,10-methylenetetrahydromethanopterin + oxidized coenzyme F420-(gamma-L-Glu)(n) + 2 H(+) = 5,10-methenyl-5,6,7,8-tetrahydromethanopterin + reduced coenzyme F420-(gamma-L-Glu)(n) (RHEA:16721)
Pathways recorded on its proteins:
- One-carbon metabolism; methanogenesis from CO(2); 5,10-methylene-5,6,7,8-tetrahydromethanopterin from 5,10-methenyl-5,6,7,8-tetrahydromethanopterin (coenzyme F420 route) (17)
- Metabolic intermediate metabolism; lactate oxidation (1)

Swiss-Prot proteins (19 in 19 organisms):
- Archaeoglobus fulgidus (strain ATCC 49558 / DSM 4304 / JCM 9628 / NBRC 100126 / VC-16): mtd (O29544)
- Methanobrevibacter smithii (strain ATCC 35061 / DSM 861 / OCM 144 / PS): mtd (A5UMI1)
- Methanocaldococcus jannaschii (strain ATCC 43067 / DSM 2661 / JAL-1 / JCM 10045 / NBRC 100440) (Methanococcus jannaschii): mtd (Q58441)
- Methanococcus aeolicus (strain ATCC BAA-1280 / DSM 17508 / OCM 812 / Nankai-3): mtd (A6UWS1)
- Methanococcus maripaludis (strain C5 / ATCC BAA-1333): mtd (A4FZG7)
- Methanococcus maripaludis (strain C7 / ATCC BAA-1331): mtd (A6VJ05)
- Methanococcus maripaludis (strain DSM 14266 / JCM 13030 / NBRC 101832 / S2 / LL): mtd (Q6M099)
- Methanococcus vannielii (strain ATCC 35089 / DSM 1224 / JCM 13029 / OCM 148 / SB): mtd (A6URY5)
- Methanocorpusculum labreanum (strain ATCC 43576 / DSM 4855 / Z): mtd (A2SPK1)
- Methanoculleus marisnigri (strain ATCC 35101 / DSM 1498 / JR1): mtd (A3CSZ5)
- Methanopyrus kandleri (strain AV19 / DSM 6324 / JCM 9639 / NBRC 100938): mtd (P94951)
- Methanoregula boonei (strain DSM 21154 / JCM 14090 / 6A8): mtd (A7I5N7)
- Methanosarcina acetivorans (strain ATCC 35395 / DSM 2834 / JCM 12185 / C2A): mtd (Q8THT2)
- Methanosarcina mazei (strain ATCC BAA-159 / DSM 3647 / Goe1 / Go1 / JCM 11833 / OCM 88) (Methanosarcina frisia): mtd (Q8PXV8)
- Methanosphaera stadtmanae (strain ATCC 43021 / DSM 3091 / JCM 11832 / MCB-3): mtd (Q2NHQ2)
- Methanosphaerula palustris (strain ATCC BAA-1556 / DSM 19958 / E1-9c): mtd (B8GJQ7)
- Methanospirillum hungatei JF-1 (strain ATCC 27890 / DSM 864 / NBRC 100397 / JF-1): mtd (Q2FU89)
- Methanothermobacter marburgensis (strain ATCC BAA-927 / DSM 2133 / JCM 14651 / NBRC 100331 / OCM 82 / Marburg) (Methanobacterium thermoautotrophicum): mtd (P55300)
- Methanothermobacter thermautotrophicus (strain ATCC 29096 / DSM 1053 / JCM 10044 / NBRC 100330 / Delta H) (Methanobacterium thermoautotrophicum): mtd (Q50501)

This is EC 1.5.98.1, methylenetetrahydromethanopterin dehydrogenase.
Other names: 5,10-methylenetetrahydromethanopterin dehydrogenase; N(5),N(10)-methylenetetrahydromethanopterin dehydrogenase
Class: Oxidoreductases (EC 1.-.-.-) > Acting on the CH-NH group of donors (EC 1.5.-.-) > With other, known, acceptors (EC 1.5.98.-)
Comments:
- Coenzyme F420 is a 7,8-didemethyl-8-hydroxy-5-deazariboflavin derivative; methanopterin is a pterin analog.
- The enzyme is involved in the formation of methane from CO2 in Methanobacterium thermoautotrophicum.
- Formerly EC 1.5.99.9.
